SCYL3 (SCY1-like 3 (S. cerevisiae))
Signalling relations curated in SPIKE. Organism: Homo sapiens.

- Interacts with: EZR [PMID 12651155]; LHCGR [PMID 12651155]